Binding, Thyroid binding globulin in serum
Key event 1831, AOP-Wiki

Level of organisation: Molecular
Downstream events: Displacement, Serum thyroxine (T4) from carrier protein
Taxa (evidence): mammals (moderate)

Part of:
- Competitive binding to thyroid hormone carrier protein thyroid binding globulin (TBG) leading to altered amphibian metamorphosis (AOP 367, as molecular initiating event)

Taxonomic applicability:
Taxonomic: According to the evaluation of the empirical taxonomic domain of applicability (tDOA) of an adverse outcome pathway network for thyroid hormone system disruption (THSD) by Haigis et al., 2023, the level of confidence for a linkage between TBG binding in serum and altered thyroid hormone (TH) levels was considered moderate for mammals (Cao et al., 2010, 2011, Choi et al., 2020, Foster et al., 2021, Mori et al., 1990, Ren et al., 2016, Ren and Guo, 2012, Van Den Berg, 1990). This was supported by structural protein conservation analysis by Haigis et al., 2023. Structural protein conservation of mammalian TBG was found compared to the human (Homo sapiens) protein target using the U.S. Environmental Protection Agency’s Sequence Alignment to Predict Across Species Susceptibility (SeqAPASS v6.0; seqapass.epa.gov/seqapass/) tool, while acknowledging the potential existence of interspecies differences in conservation. No empirical evidence linking TBG binding to THSD was found for fish, amphibians, reptiles and birds. Moreover, these taxa are not considered part of the plausible tDOA based on the evaluation by Haigis et al., 2023. Using the SeqAPASS tool, no structural TBG protein conservation was found compared to the human sequence for these nonmammalian vertebrates.

References:
Cao, J., Lin, Y., Guo, L. H., Zhang, A. Q., Wei, Y., and Yang, Y. (2010). Structure-based investigation on the binding interaction of hydroxylated polybrominated diphenyl ethers with thyroxine transport proteins. Toxicology 277, 20–28.
Cao, J., Guo, L. H., Wan, B., and Wei, Y. (2011). In vitro fluorescence displacement investigation of thyroxine transport disruption by bisphenol A. J. Environ. Sci. 23, 315–321.
Choi, S., Kim, M. J., Park, Y. J., Kim, S., Choi, K., Cheon, G. J., Cho, Y. H., Jeon, H. L., Yoo, J., and Park, J. (2020). Thyroxine-binding globulin, peripheral deiodinase activity, and thyroid autoantibody status in association of phthalates and phenolic compounds with thyroid hormones in adult population. Environ. Int. 140, 105783.
Foster, J. R., Tinwell, H., and Melching-Kollmuss, S. (2021). A review of species differences in the control of, and response to, chemical-induced thyroid hormone perturbations leading to thyroid cancer. Arch. Toxicol. 95, 807–836.
Haigis A-C., Vergauwen L., LaLone C.A., Villeneuve D.L., O'Brien J.M., Knapen D. (2023). Cross-species applicability of an adverse outcome pathway network for thyroid hormone system disruption. Toxicol Sci. 195, 1-27.
Mori, Y., Takeda, K., Charbonneau, M., and Refetoff, S. (1990). Replacement of leu 227 by pro in thyroxine-binding globulin (TBG) is associated with complete TBG deficiency in three of eight families with this inherited defect. J. Clin. Endocrinol. Metab. 70, 804–809.
Ren, X. M., Qin, W. P., Cao, L. Y., Zhang, J., Yang, Y., Wan, B., and Guo, L. H. (2016). Binding interactions of perfluoroalkyl substances with thyroid hormone transport proteins and potential toxicological implications. Toxicology 366–367, 32–42.
Ren, X. M., and Guo, L. H. (2012). Assessment of the binding of hydroxylated polybrominated diphenyl ethers to thyroid hormone transport proteins using a site-specific fluorescence probe. Environ. Sci. Technol. 46, 4633–4640.
Van Den Berg, K. J. (1990). Interaction of chlorinated phenols with thyroxine binding sites of human transthyretin, albumin and thyroid binding globulin min-thyroid binding globulin-thyroxine binding site. Chem. Biol. Interact. 76, 63–75.